EC 6.3.2.4: D-Alanine-D-alanine ligase (BRENDA) (part 3 of 5)
Reaction: ATP + 2 D-alanine = ADP + phosphate + D-alanyl-D-alanine

Ki:
- inhibition kinetics; Helicobacter pylori [Wu 2008a]
- inhibition kinetics at pH 7.4 and 25°C; Escherichia coli [Wu 2008a]
- inhibiton kinetics; Escherichia coli [Batson 2017]
- 0.002 mM for D-cycloserine; Chlamydia trachomatis [McCoy 2005]
- 0.0043 mM for quercetin (pH 7.4, 25°C, versus ATP); Helicobacter pylori [Wu 2008a]
- 0.0097 mM for quercetin (pH 7.4, 25°C, versus ATP); Escherichia coli [Wu 2008a]
- 0.0101 mM for quercetin (pH 7.4, 25°C, versus D-Ala); Escherichia coli [Wu 2008a]
- 0.028 mM for quercetin (pH 7.4, 25°C, versus D-Ala); Helicobacter pylori [Wu 2008a]
- 0.031 mM for apigenin (pH 7.4, 25°C, versus ATP); Helicobacter pylori [Wu 2008a]
- 0.04 mM for 3-chloro-2,2-dimethyl-N-[4(trifluoromethyl)phenyl]propanamide; Staphylococcus aureus [Liu 2006]
- 0.06 mM for D-alanyl-D-alanine; Streptomyces lavendulae [Noda 2004]
- 0.0807 mM for apigenin (pH 7.4, 25°C, versus ATP); Escherichia coli [Wu 2008a]
- 0.085 mM for apigenin (pH 7.4, 25°C, versus D-Ala); Helicobacter pylori [Wu 2008a]
- 0.1195 mM for apigenin (pH 7.4, 25°C, versus D-Ala); Escherichia coli [Wu 2008a]
- 0.185 mM for D-cycloserine; Escherichia coli [Triola 2008]
- 0.185 mM for LFM-A13; Escherichia coli [Triola 2008]
- 0.215 mM for N-(2,5-dibromophenyl)-2-oxopropanamide; Escherichia coli [Triola 2008]
- 0.29 mM for tyrphostin 47; Escherichia coli [Triola 2008]
- 0.92 mM for D-cycloserine; Streptomyces lavendulae [Noda 2004]
- 1.4 mM for LY294002; Escherichia coli [Triola 2008]
- 1.8 mM for Olomoucine; Escherichia coli [Triola 2008]

IC50:
- 0.015 mM for (E)-N-(3-chlorophenyl)-N'-(pyridin-3-ylmethyl)diazene-1,2-dicarboxamide; Escherichia coli [Kovac 2007]
- 0.015 mM for (E)-N-(3-chlorophenyl)-N'-(pyridin-3-ylmethyl)diazene-1,2-dicarboxamide (pH 8.0, 37°C); Escherichia coli [Kovac 2007]
- 0.0199 mM for quercetin (pH 7.4, 25°C); Escherichia coli [Wu 2008a]
- 0.023 mM for 9-bromo-2,5,11-trimethyl-6H-pyrido[4,3-b]carbazol-2-ium iodide (pH 8.0, 37°C); Escherichia coli [Vehar 2011]
- 0.025 mM for (E)-N-(4-sec-butylphenyl)-N'-(2-chloroethyl)diazene-1,2-dicarboxamide; Escherichia coli [Kovac 2007]
- 0.025 mM for (E)-N-[4-(butan-2-yl)phenyl]-N'-(2-chloroethyl)diazene-1,2-dicarboxamide (pH 8.0, 37°C); Escherichia coli [Kovac 2007]
- 0.032 mM for 6-chloro-2-methoxy-N-(6-methoxyquinolin-8-yl)acridin-9-amine (pH 8.0, 37°C); Escherichia coli [Vehar 2011]
- 0.033 mM for (E)-N-(3-chlorophenyl)-N'-(pyridin-4-ylmethyl)diazene-1,2-dicarboxamide; Escherichia coli [Kovac 2007]
- 0.033 mM for (E)-N-(3-chlorophenyl)-N'-(pyridin-4-ylmethyl)diazene-1,2-dicarboxamide (pH 8.0, 37°C); Escherichia coli [Kovac 2007]
- 0.036 mM for (E)-N-phenyl-N'-(pyridin-3-ylmethyl)diazene-1,2-dicarboxamide; Escherichia coli [Kovac 2007]
- 0.036 mM for (E)-N-phenyl-N'-(pyridin-3-ylmethyl)diazene-1,2-dicarboxamide (pH 8.0, 37°C); Escherichia coli [Kovac 2007]
- 0.036 mM for 9-bromo-2,5,6,11-tetramethyl-6H-pyrido[4,3-b]carbazol-2-ium iodide (pH 8.0, 37°C); Escherichia coli [Vehar 2011]
- 0.043 mM for 9-methoxy-2,5,6,11-tetramethyl-6H-pyrido[4,3-b]carbazol-2-ium iodide (pH 8.0, 37°C); Escherichia coli [Vehar 2011]
- 0.046 mM for 2,5,11-trimethyl-6H-pyrido[4,3-b]carbazol-2-ium iodide (pH 8.0, 37°C); Escherichia coli [Vehar 2011]
- 0.0485 mM for quercetin (pH 7.4, 25°C); Helicobacter pylori [Wu 2008a]
- 0.049 mM for (E)-N-(2-chloroethyl)-N'-(4-isopropylphenyl)diazene-1,2-dicarboxamide; Escherichia coli [Kovac 2007]
- 0.06 mM for 9-methoxy-5,11-dimethyl-6H-pyrido[4,3-b]carbazole (pH 8.0, 37°C); Escherichia coli [Vehar 2011]
- 0.064 mM for 8-fluoro-2,5,11-trimethyl-6H-pyrido[4,3-b]carbazol-2-ium iodide (pH 8.0, 37°C); Escherichia coli [Vehar 2011]
- 0.065 mM for 9-methoxy-2,5,11-trimethyl-6H-pyrido[4,3-b]carbazol-2-ium iodide (pH 8.0, 37°C); Escherichia coli [Vehar 2011]
- 0.07 mM for 3-(9-methoxy-5,11-dimethyl-6H-pyrido[4,3-b]carbazol-6-yl)propan-1-amine (pH 8.0, 37°C); Escherichia coli [Vehar 2011]
- 0.073 mM for (E)-N-(4-fluorophenyl)-N'-(pyridin-4-ylmethyl)diazene-1,2-dicarboxamide; Escherichia coli [Kovac 2007]
- 0.086 mM for 9-bromo-5,11-dimethyl-6H-pyrido[4,3-b]carbazole (pH 8.0, 37°C); Escherichia coli [Vehar 2011]
- 0.089 mM for 9-methoxy-2,5,11-trimethyl-6H-pyrido[4,3-b]carbazol-2-ium acetate (pH 8.0, 37°C); Escherichia coli [Vehar 2011]
- 0.09 mM for 6-chloro-2-methoxy-N-(6-methoxyquinolin-8-yl)acridin-9-amine (pH 8.0, 37°C); Escherichia coli [Vehar 2011]
- 0.09 mM for 8-fluoro-5,6,11-trimethyl-6H-pyrido[4,3-b]carbazole (pH 8.0, 37°C); Escherichia coli [Vehar 2011]
- 0.102 mM for 3-[(6-chloro-2-methoxyacridin-9-yl)amino]-2-(pyrrolidin-1-ylmethyl)phenol (pH 8.0, 37°C); Escherichia coli [Vehar 2011]
- 0.103 mM for 8-fluoro-5,11-dimethyl-6H-pyrido[4,3-b]carbazole (pH 8.0, 37°C); Escherichia coli [Vehar 2011]
- 0.106 mM for (E)-N-phenyl-N'-(pyridin-4-ylmethyl)diazene-1,2-dicarboxamide; Escherichia coli [Kovac 2007]
- 0.111 mM for (E)-N-phenyl-N'-(pyridin-2-ylmethyl)diazene-1,2-dicarboxamide; Escherichia coli [Kovac 2007]
- 0.119 mM for (E)-N-(2-chloroethyl)-N'-(pyridin-2-ylmethyl)diazene-1,2-dicarboxamide; Escherichia coli [Kovac 2007]
- 0.119 mM for 3-[(1,6-dichloro-4-methoxyacridin-9-yl)amino]-2-[(diethylamino)methyl]phenol (pH 8.0, 37°C); Escherichia coli [Vehar 2011]
- 0.121 mM for (E)-N-cyclohexyl-N'-(pyridin-4-ylmethyl)diazene-1,2-dicarboxamide; Escherichia coli [Kovac 2007]
- 0.123 mM for (E)-N,N'-bis(pyridin-3-ylmethyl)diazene-1,2-dicarboxamide; Escherichia coli [Kovac 2007]
- 0.125 mM for 7-ethyl-5,11-dimethyl-6H-pyrido[4,3-b]carbazole (pH 8.0, 37°C); Escherichia coli [Vehar 2011]
- 0.1327 mM for apigenin (pH 7.4, 25°C); Helicobacter pylori [Wu 2008a]
- 0.133 mM for (E)-N,N'-bis(2-chloroethyl)diazene-1,2-dicarboxamide; Escherichia coli [Kovac 2007]
- 0.135 mM for 1-[4-[(6-chloro-2-methoxyacridin-9-yl)amino]phenyl]-3-(dimethylamino)propan-1-ol (pH 8.0, 37°C); Escherichia coli [Vehar 2011]
- 0.161 mM for 3-[(6-chloro-2-methoxyacridin-9-yl)amino]-2-[(diethylamino)methyl]-6-(prop-2-en-1-yl)phenol (pH 8.0, 37°C); Escherichia coli [Vehar 2011]
- 0.162 mM for 3-[(6-chloro-2-methoxyacridin-9-yl)amino]-2-[(4-methylpiperazin-1-yl)methyl]phenol (pH 8.0, 37°C); Escherichia coli [Vehar 2011]
- 0.163 mM for apigenin (pH 7.4, 25°C); Escherichia coli [Wu 2008a]
- 0.184 mM for 9-methoxy-5,6,11-trimethyl-6H-pyrido[4,3-b]carbazole (pH 8.0, 37°C); Escherichia coli [Vehar 2011]
- 0.192 mM for 5,11-Dimethyl-6H-pyrido[4,3-b]carbazole (pH 8.0, 37°C); Escherichia coli [Vehar 2011]
- 0.236 mM for (E)-N-(2-chloroethyl)-N'-(pyridin-4-ylmethyl)diazene-1,2-dicarboxamide; Escherichia coli [Kovac 2007]
- 0.297 mM for 9-bromo-5,6,11-trimethyl-6H-pyrido[4,3-b]carbazole (pH 8.0, 37°C); Escherichia coli [Vehar 2011]
- 0.32 mM for 3-[(6-chloro-2-methoxyacridin-9-yl)amino]-2-[(diethylamino)methyl]phenol (pH 8.0, 37°C); Escherichia coli [Vehar 2011]
- 0.33 mM for N-[(3-chloro-8-methoxy-11H-indolo[3,2-c]quinolin-9-yl)methyl]-N-ethylethanamine (pH 8.0, 37°C); Escherichia coli [Vehar 2011]
- 0.37 mM for D-cycloserine (pH not specified in the publication, temperature not specified in the publication); Mycobacterium tuberculosis [Bruning 2011]
- 0.623 mM for N-[(3-chloro-8-methoxy-11H-indolo[3,2-c]quinolin-9-yl)methyl]-N-ethylethanamine (pH 8.0, 37°C); Escherichia coli [Vehar 2011]

KM:
- Michaelis-Menten steady-state kinetics; Thermus thermophilus [Miki 2017]
- kinetic analysis; Escherichia coli, Helicobacter pylori [Wu 2008a]
- kinetics of wild-type and mutant enzymes; Helicobacter pylori [Wu 2008b]
- steady-state kinetics; Mycobacterium tuberculosis [Yang 2018]
- steady-state kinetics of ATP hydrolysis; Escherichia coli [Batson 2017]
- steady-state kinetics of the Michaelis-Menten equation with a single binding site; Acinetobacter baumannii [Huynh 2015]
- 0.00087 mM for ATP (pH 8.0, 30°C); Helicobacter pylori [Wu 2008b]
- 0.0012 mM for D-Ala (N-terminal Ala, wild-type enzyme); Escherichia coli [Shi 1995]
- 0.00242 mM for ATP (pH 9.0, 30°C); Helicobacter pylori [Wu 2008b]
- 0.003 mM for D-alanine (37°C, KM-value for D-alanine1 (the first molecule of substrate that is activated by the enzyme molecule) , wild-type enzyme, pH 7.5); Escherichia coli [Park 1996]
- 0.0033 mM for D-Ala (N-terminal Ala, ligase B); Escherichia coli [Ellsworth 1996]
- 0.004 mM for D-alanine (37°C, KM-value for D-alanine1 (the first molecule of substrate that is activated by the enzyme molecule), wild-type enzyme, pH 9.2); Escherichia coli [Park 1996]
- 0.0057 mM for D-Ala (C-terminal Ala, ligase A); Escherichia coli [Ellsworth 1996]
- 0.008 mM for ATP (mutant enzyme Y216K); Escherichia coli [Shi 1995]
- 0.008 mM for D-alanine (pH 7.8, 45°C, first D-Ala); Acinetobacter baumannii [Huynh 2015]
- 0.017 mM for ATP; Chlamydia trachomatis [McCoy 2005]
- 0.033 mM for ATP (mutant enzyme Y216F); Escherichia coli [Shi 1995]
- 0.049 mM for ATP (wild-type enzyme); Escherichia coli [Shi 1995]
- 0.0503 mM for ATP (pH 8.0, 37°C, recombinant His-tagged enzyme); Mycobacterium tuberculosis [Yang 2018]
- 0.055 mM for ATP (mutant enzyme E15Q); Escherichia coli [Shi 1995]
- 0.06 mM for ATP; Staphylococcus aureus [Liu 2006]
- 0.11 mM for D-alanine (37°C, KM-value for D-alanine1 (the first molecule of substrate that is activated by the enzyme molecule), wild-type enzyme, pH 6.0); Escherichia coli [Park 1996]
- 0.12 mM for ATP; Streptomyces lavendulae [Noda 2004]
- 0.161 mM for ATP (mutant enzyme H63Q); Escherichia coli [Shi 1995]
- 0.179 mM for ATP (mutant enzyme S150A); Escherichia coli [Shi 1995]
- 0.26 mM for D-Ala (N-terminal Ala, mutant enzyme Y216F); Escherichia coli [Shi 1995]
- 0.43 mM for D-Ala (N-terminal Ala, mutant enzyme E15Q, mutant enzyme Y216K); Escherichia coli [Shi 1995]
- 0.49 mM for D-Ala (N-terminal Ala, mutant enzyme L282R); Escherichia coli [Shi 1995]
- 0.51 mM for D-alanine (37°C, KM-value for D-alanine1 (the first molecule of substrate that is activated by the enzyme molecule), mutant enzyme E15Q, pH 7.5); Escherichia coli [Park 1996]
- 0.51 mM for D-alanine (37°C, KM-value for D-alanine1 (the first molecule of substrate that is activated by the enzyme molecule), mutant enzyme E15Q, pH 9.2); Escherichia coli [Park 1996]
- 0.55 mM for D-Ala (D-Ala, C-terminal, ligase A); Escherichia coli [Ellsworth 1996]
- 0.55 mM for D-Ala (N-terminal Ala, mutant enzyme H63Q); Escherichia coli [Shi 1995]
- 0.76 mM for D-Ala (N-terminal Ala, mutant enzyme S150A); Escherichia coli [Shi 1995]
- 0.85 mM for D-alanine (37°C, KM-value for D-alanine1 (the first molecule of substrate that is activated by the enzyme molecule), mutant enzyme S150A, pH 7.5); Escherichia coli [Park 1996]
- 1.011 mM for D-alanine (pH 8.0, 37°C, recombinant His-tagged enzyme); Mycobacterium tuberculosis [Yang 2018]
- 1.05 mM for D-Ala (C-terminal Ala, mutant enzyme D257N); Escherichia coli [Shi 1995]
- 1.1 mM for D-alanine (37°C, KM-value for D-alanine2 (the second molecule of substrate that is activated by the enzyme molecule), wild-type enzyme, pH 9.2); Escherichia coli [Park 1996]
- 1.13 mM for D-Ala (C-terminal Ala, wild-type enzyme); Escherichia coli [Shi 1995]
- 1.13 mM for D-alanine; Escherichia coli [Healy 1998]
- 1.2 mM for D-Ala (C-terminal Ala, ligase B); Escherichia coli [Ellsworth 1996]
- 1.2 mM for D-Ala (D-Ala, N-terminal Ala, + D-Ala, VanB); Enterococcus faecalis [Meziane-Cherif 1994]
- 1.49 mM for D-alanine (pH 9.0, 30°C); Helicobacter pylori [Wu 2008b]
- 1.7 mM for ATP (pH 7.8, 45°C, first D-Ala); Acinetobacter baumannii [Huynh 2015]
- 1.89 mM for D-alanine (pH 8.0, 30°C); Helicobacter pylori [Wu 2008b]
- 11 mM for D-alanine (37°C, KM-value for D-alanine1 (the first molecule of substrate that is activated by the enzyme molecule), mutant enzyme E15Q, pH 6.0); Escherichia coli [Park 1996]
- 11.4 mM for D-lactate; Enterococcus faecalis [Meziane-Cherif 1994]
- 1100 mM for D-alanine (37°C, KM-value for D-alanine2 (the second molecule of substrate that is activated by the enzyme molecule), mutant enzyme S150A, pH 9.2); Escherichia coli [Park 1996]
- 1200 mM for D-alanine (37°C, KM-value for D-alanine2 (the second molecule of substrate that is activated by the enzyme molecule), mutant enzyme Y216F, pH 9.2); Escherichia coli [Park 1996]
- 140 mM for D-alanine (37°C, KM-value for D-alanine2 (the second molecule of substrate that is activated by the enzyme molecule), mutant enzyme S150A, pH 6.0); Escherichia coli [Park 1996]
- 15 mM for D-norleucine (reaction with D-Ala + ATP); Escherichia coli [Shi 1995]
- 150 mM for D-alanine (37°C, KM-value for D-alanine1 (the first molecule of substrate that is activated by the enzyme molecule) , mutant enzyme Y216F, pH 6.0); Escherichia coli [Park 1996]
- 1530 mM for NH3 (pH 9.0, 40°C, mutant S293D); Thermus thermophilus [Miki 2017]
- 1580 mM for NH3 (pH 9.0, 40°C, mutant S293E); Thermus thermophilus [Miki 2017]
- 16 mM for D-alanine (37°C, KM-value for D-alanine1 (the first molecule of substrate that is activated by the enzyme molecule), mutant enzyme Y216F, pH 7.5); Escherichia coli [Park 1996]
- 2 mM for D-alanine (37°C, KM-value for D-alanine2 (the second molecule of substrate that is activated by the enzyme molecule), wild-type enzyme, pH 7.5); Escherichia coli [Park 1996]
- 2.4 mM for ATP (mutant enzyme K144A); Escherichia coli [Shi 1995]
- 2.5 mM for ATP (mutant enzyme K144T); Escherichia coli [Shi 1995]
- 2.7 mM for D-alanine (pH 7.8, 45°C, second D-Ala); Acinetobacter baumannii [Huynh 2015]
- 20.9 mM for D-Ala (C-terminal Ala, mutant enzyme L282R); Escherichia coli [Shi 1995]
- 22.8 mM for D-Ala (C-terminal Ala, mutant enzyme K144A, reaction with 5 mM ATP); Escherichia coli [Shi 1995]
- 22.9 mM for D-Ala (C-terminal Ala, mutant enzyme K144A, reaction with 15 mM ATP); Escherichia coli [Shi 1995]
- 25.7 mM for D-Ala (C-terminal Ala, mutant enzyme Y216F); Escherichia coli [Shi 1995]
- 3 mM for 2-hydroxybutanoate; Enterococcus faecalis [Meziane-Cherif 1994]
- 3.4 mM for D-Ala (N-terminal Ala); Enterococcus faecium [Ellsworth 1996]
- 33 mM for 2-aminopentanoate (reaction with D-Ala + ATP); Escherichia coli [Shi 1995]
- 34 mM for D-Ala (C-terminal Ala, reaction with D-Ala + ATP, VanB); Enterococcus faecalis [Meziane-Cherif 1994]
- 38 mM for D-Ala; Escherichia coli [Ellsworth 1996]
- 38 mM for D-Ala (ATP, ligase A); Escherichia coli [Zawadzke 1991]
- 38 mM for D-Ala (C-terminal Ala); Enterococcus faecium [Ellsworth 1996]
- 4.8 mM for D-alanine (37°C, KM-value for D-alanine1 (the first molecule of substrate that is activated by the enzyme molecule), mutant enzyme Y216F, pH 9.2); Escherichia coli [Park 1996]
- 40 mM for ATP (ligase B); Escherichia coli [Zawadzke 1991]
- 43.7 mM for D-Ala (C-terminal Ala, mutant enzyme E15Q); Escherichia coli [Shi 1995]
- 44 mM for D-alanine (37°C, KM-value for D-alanine1 (the first molecule of substrate that is activated by the enzyme molecule) , mutant enzyme S150A, pH 9.2); Escherichia coli [Park 1996]
- 450 mM for D-alanine (37°C, KM-value for D-alanine2 (the second molecule of substrate that is activated by the enzyme molecule), mutant enzyme Y216F, pH 6.0); Escherichia coli [Park 1996]
- 5.4 mM for D-Ala (reaction with D-Met + ATP); Escherichia coli [Shi 1995]
- 56 mM for D-serine; Escherichia coli [Healy 1998]
- 57.5 mM for D-Ala (C-terminal Ala, mutant enzyme H63Q); Escherichia coli [Shi 1995]
- 6 mM for D-Phe (reaction with D-Ala + ATP); Escherichia coli [Shi 1995]
- 6.2 mM for D-alanine (37°C, KM-value for D-alanine1 (the first molecule of substrate that is activated by the enzyme molecule), mutant enzyme S150A, pH 6.0); Escherichia coli [Park 1996]
- 6.4 mM for D-Ala (reaction with D-Phe + ATP); Escherichia coli [Shi 1995]
- 60.4 mM for D-Ala (C-terminal Ala, mutant enzyme S150A); Escherichia coli [Shi 1995]
- 630 mM for D-alanine (37°C, KM-value for D-alanine2 (the second molecule of substrate that is activated by the enzyme molecule), mutant enzyme Y216F, pH 7.5); Escherichia coli [Park 1996]
- 65 mM for D-alanine (37°C, KM-value for D-alanine2 (the second molecule of substrate that is activated by the enzyme molecule), mutant enzyme E15Q, pH 9.2); Escherichia coli [Park 1996]
- 69 mM for ATP (VanB); Enterococcus faecalis [Meziane-Cherif 1994]
- 7.35 mM for D-alanine (pH 9.0, 40°C, mutant S293E); Thermus thermophilus [Miki 2017]
- 70.3 mM for D-Ala (C-terminal Ala, mutant enzyme K144T, reaction with 5 mM ATP); Escherichia coli [Shi 1995]
- 74 mM for D-alanine (37°C, KM-value for D-alanine2 (the second molecule of substrate that is activated by the enzyme molecule), mutant enzyme E15Q, pH 7.5); Escherichia coli [Park 1996]
- 8 mM for D-alanine (37°C, KM-value for D-alanine2 (the second molecule of substrate that is activated by the enzyme molecule), wild-type enzyme, pH 6.0); Escherichia coli [Park 1996]
- 8.3 mM for 2-hydroxypentanoate; Enterococcus faecalis [Meziane-Cherif 1994]
- 8.86 mM for D-alanine (pH 9.0, 40°C, mutant S293D); Thermus thermophilus [Miki 2017]
- 80 mM for D-alanine (37°C, KM-value for D-alanine2 (the second molecule of substrate that is activated by the enzyme molecule), mutant enzyme S150A, pH 7.5); Escherichia coli [Park 1996]
- 82 mM for D-alanine (37°C, KM-value for D-alanine2 (the second molecule of substrate that is activated by the enzyme molecule), mutant enzyme E15Q, pH 6.0); Escherichia coli [Park 1996]
- 86 mM for D-Ala (C-terminal Ala, mutant enzyme K144T, reaction with 15 mM ATP); Escherichia coli [Shi 1995]
- 9 mM for D-Met; Escherichia coli [Shi 1995]

kcat:
- turnover numbers of wild-type and mutant enzyme forms; Escherichia coli [Shi 1995]
- 0.00073 s-1 for ATP (pH 8.0, 37°C, recombinant His-tagged enzyme); Mycobacterium tuberculosis [Yang 2018]
- 0.00073 s-1 for D-alanine (pH 8.0, 37°C, recombinant His-tagged enzyme); Mycobacterium tuberculosis [Yang 2018]
- 0.076 s-1 for D-alanine (pH 9.0, 40°C, mutant S293E); Thermus thermophilus [Miki 2017]
- 0.092 s-1 for D-alanine (pH 9.0, 40°C, mutant S293D); Thermus thermophilus [Miki 2017]
- 1.67 s-1 for D-alanine; Streptomyces lavendulae [Noda 2004]
- 1.9 s-1 for ATP (pH 8.0-9.0, 30°C); Helicobacter pylori [Wu 2008b]
- 1.9 s-1 for D-alanine (pH 8.0-9.0, 30°C); Helicobacter pylori [Wu 2008b]
- 10.5 s-1 for D-alanine (37°C, mutant enzyme Y216F, pH 7.5); Escherichia coli [Park 1996]
- 11.83 s-1 for D-alanine (37°C, wild-type enzyme, pH 6.0); Escherichia coli [Park 1996]
- 13.7 s-1 for D-alanine (37°C, mutant enzyme E15Q, pH 7.5); Escherichia coli [Park 1996]
- 14.7 s-1 for D-alanine (37°C, wild-type enzyme, pH 7.5); Escherichia coli [Park 1996]
- 16.3 s-1 for D-alanine (37°C, mutant enzyme S150A, pH 7.5); Escherichia coli [Park 1996]
- 17 s-1 for D-Ala (ligase B); Escherichia coli [Zawadzke 1991]
- 18.3 s-1 for D-alanine (37°C, mutant enzyme E15Q, pH 9.2); Escherichia coli [Park 1996]
- 18.3 s-1 for D-alanine (37°C, mutant enzyme S150A, pH 9.2); Escherichia coli [Park 1996]
- 2.6 s-1 for D-serine; Escherichia coli [Healy 1998]
- 20 s-1 for D-alanine (37°C, mutant enzyme Y216F, pH 9.2); Escherichia coli [Park 1996]
- 26.7 s-1 for D-alanine (37°C, wild-type enzyme, pH 9.2); Escherichia coli [Park 1996]
- 3.3 s-1 for D-alanine (37°C, mutant enzyme E15Q, pH 6.0); Escherichia coli [Park 1996]
- 3.3 s-1 for D-alanine (37°C, mutant enzyme S150A, pH 6.0); Escherichia coli [Park 1996]
- 30.08 s-1 for D-alanine (pH 7.8, 45°C); Acinetobacter baumannii [Huynh 2015]
- 31.2 s-1 for D-alanine; Escherichia coli [Healy 1998]
- 4.92 s-1 for D-Ala; Escherichia coli [Bugg 1991]
- 48.5 s-1 for D-alanine; Chlamydia trachomatis [McCoy 2005]
- 7.4 s-1 for D-Ala (ligase A); Escherichia coli [Zawadzke 1991]
- 7.5 s-1 for D-alanine (37°C, mutant enzyme Y216F, pH 6.0); Escherichia coli [Park 1996]

kcat/KM:
- 0.0103 mM-1 s-1 for D-alanine (pH 9.0, 40°C, mutant S293E); Thermus thermophilus [Miki 2017]
- 0.0104 mM-1 s-1 for D-alanine (pH 9.0, 40°C, mutant S293D); Thermus thermophilus [Miki 2017]
- 1.4 mM-1 s-1 for D-alanine (37°C, mutant enzyme S150A, kcat/Km(D-alanine2), pH 6.0. D-Alanine2 is the second molecule of substrate that is activated by the enzyme molecule); Escherichia coli [Park 1996]
- 11 mM-1 s-1 for D-alanine (37°C, mutant enzyme E15Q, kcat/Km(D-alanine2), pH 7.5. D-Alanine2 is the second molecule of substrate that is activated by the enzyme molecule); Escherichia coli [Park 1996]
- 11.14 mM-1 s-1 for D-alanine (pH 7.8, 45°C, second D-Ala); Acinetobacter baumannii [Huynh 2015]
- 12 mM-1 s-1 for D-alanine (37°C, mutant enzyme S150A, kcat/Km(D-alanine2), pH 7.5. D-Alanine2 is the second molecule of substrate that is activated by the enzyme molecule); Escherichia coli [Park 1996]
- 1500 mM-1 s-1 for D-alanine (37°C, wild-type enzyme, kcat/Km(D-alanine2), pH 9.2. D-Alanine2 is the second molecule of substrate that is activated by the enzyme molecule); Escherichia coli [Park 1996]
- 17 mM-1 s-1 for D-alanine (37°C, mutant enzyme E15Q, kcat/Km(D-alanine2), pH 9.2. D-Alanine2 is the second molecule of substrate that is activated by the enzyme molecule); Escherichia coli [Park 1996]
- 2.4 mM-1 s-1 for D-alanine (37°C, mutant enzyme E15Q, kcat/Km(D-alanine2), pH 6.0. D-Alanine2 is the second molecule of substrate that is activated by the enzyme molecule); Escherichia coli [Park 1996]
- 26 mM-1 s-1 for D-alanine (37°C, mutant enzyme S150A, kcat/Km(D-alanine2), pH 9.2. D-Alanine2 is the second molecule of substrate that is activated by the enzyme molecule); Escherichia coli [Park 1996]
- 260 mM-1 s-1 for D-alanine (37°C, mutant enzyme Y216F, kcat/Km(D-alanine2), pH 9.2. D-Alanine2 is the second molecule of substrate that is activated by the enzyme molecule); Escherichia coli [Park 1996]
- 3 mM-1 s-1 for D-alanine (37°C, mutant enzyme Y216F, kcat/Km(D-alanine2), pH 6.0. D-Alanine2 is the second molecule of substrate that is activated by the enzyme molecule); Escherichia coli [Park 1996]
- 3760.4 mM-1 s-1 for D-alanine (pH 7.8, 45°C, first D-Ala); Acinetobacter baumannii [Huynh 2015]
- 39 mM-1 s-1 for D-alanine (37°C, mutant enzyme Y216F, kcat/Km(D-alanine2), pH 7.5. D-Alanine2 is the second molecule of substrate that is activated by the enzyme molecule); Escherichia coli [Park 1996]
- 440 mM-1 s-1 for D-alanine (37°C, wild-type enzyme, kcat/Km(D-alanine2), pH 7.5. D-Alanine2 is the second molecule of substrate that is activated by the enzyme molecule); Escherichia coli [Park 1996]
- 7.96 mM-1 s-1 for ATP; Escherichia coli [Batson 2010]
- 89 mM-1 s-1 for D-alanine (37°C, wild-type enzyme, kcat/Km(D-alanine2), pH 6.0. D-Alanine2 is the second molecule of substrate that is activated by the enzyme molecule); Escherichia coli [Park 1996]

Specific activity:
- 0.071 µmol/min/mg (substrate beta-alanine, 60°C); Thermotoga maritima [Sato 2006]
- 0.12 µmol/min/mg (substrate D-threonine, 60°C); Thermotoga maritima [Sato 2006]
- 0.19 µmol/min/mg (mutant S137F/Y207F, substrates D-Ala + D-lactate, 60°C, pH 7.5); Thermotoga maritima [Nakagawa 2011]
- 0.2 µmol/min/mg (substrate glycine, 60°C); Thermotoga maritima [Sato 2006]
- 0.39 µmol/min/mg (mutant Y207F, substrates D-Ala + D-lactate, 60°C, pH 7.5); Thermotoga maritima [Nakagawa 2011]
- 0.42 µmol/min/mg (mutant S137A/Y207F, substrates D-Ala + D-lactate, 60°C, pH 7.5); Thermotoga maritima [Nakagawa 2011]
- 0.88 µmol/min/mg (substrate D-serine, 60°C); Thermotoga maritima [Sato 2006]
- 0.95 µmol/min/mg (mutant S137F/Y207F, substrate D-Ala, 60°C, pH 7.5); Thermotoga maritima [Nakagawa 2011]
- 1.2 µmol/min/mg (mutant S137G/Y207F, substrates D-Ala + D-lactate, 60°C, pH 7.5); Thermotoga maritima [Nakagawa 2011]
- 1.6 µmol/min/mg (substrate D-cysteine, 60°C); Thermotoga maritima [Sato 2006]
- 1.75 µmol/min/mg (mutant S137T/Y207F, substrate D-Ala, 60°C, pH 7.5); Thermotoga maritima [Nakagawa 2011]
- 12.3 µmol/min/mg (ligase A); Escherichia coli [Zawadzke 1991]
- 16.4 µmol/min/mg; Salmonella enterica subsp. enterica serovar Typhimurium [Daub 1988]
- 17.22 µmol/min/mg (mutant Y207F, substrate D-Ala, 60°C, pH 7.5); Thermotoga maritima [Nakagawa 2011]
- 18.9 µmol/min/mg; Escherichia coli [Al-Bar 1992]
- 31 µmol/min/mg (ligase B); Escherichia coli [Zawadzke 1991]
- 4.22 µmol/min/mg (wild-type, substrate D-Ala, 60°C, pH 7.5); Thermotoga maritima [Nakagawa 2011]
- 5.5 µmol/min/mg (substrate D-alanine, 60°C); Thermotoga maritima [Sato 2006]
- 6.489 µmol/min/mg (mutant S137A/Y207F, substrate D-Ala, 60°C, pH 7.5); Thermotoga maritima [Nakagawa 2011]
- 7.9 µmol/min/mg; Escherichia coli [Bugg 1991]
- 9.66 µmol/min/mg (mutant S137G/Y207F, substrate D-Ala, 60°C, pH 7.5); Thermotoga maritima [Nakagawa 2011]

Function:
- NMR ligand binding assay for D-alanine-D-alanine ligase, overview; Mycobacterium tuberculosis [Halouska 2014]
- Phe261 is a key specificity determinant in the alpha-helical cap of the Omega-loop when folded into the closed conformation, molecular docking, overview. The hydroxyl of Tyr261 plays an instrumental role in determining non-productive docking orientations of dlactate, i.e. D-lactate-OH as an H-bond donor to the Tyr261-OH or D-lactate as an H-bond donor to the phosphoryl of the intermediate D-alanyl phosphate, and the D-lactate-COO- as an H-bond acceptor for the Tyr261-OH. Arg301 is required for the activation of the nucleophilic D-lactate for D-Ala-D-lactate formation. Ligand binding docking structure study, involving also the transition-state analogue, overview; Leuconostoc mesenteroides [Neuhaus 2011]
- catalytic role of mega-loop, which contains two residues, K259 and Y260, which are crucial in substrate binding; Xanthomonas oryzae [Doan 2014]
- comparative molecular modeling approach for SsDdl, enzyme structure homology modeling using the Ddl structure mdoel of Streptococcus mutans (SmDdl) as template, PDB ID 3K3P, overview; Streptococcus sanguinis [Azam 2014]
- homology structure modeling analyses of wild-type enzyme and mutants S293D and S293E. Both amino acids Arg268 and Ser293 play an important role in the synthesis of D-Ala-D-Ala, residue Ser293 recognizes the carboxylate group of D-Ala2, but is not involved in the ATP hydrolysis, while the Arg268 residue recognizes the carboxylate group of D-Ala1 and is involved in ATP hydrolysis to form the activated acyl-phosphate intermediate. Ligand docking simulations; Thermus thermophilus [Miki 2017]
- substrate-binding mechanism of enzyme YpDDL involving conformational changes of the loops, structure-function relationship analysis of the enzyme, overview; Yersinia pestis [Tran 2016]
- the crystal structure of the D-alanine-D-alanine ligase from Acinetobacter baumannii suggests a flexible conformational change in the central domain before nucleotide binding. The central domain of AbDDL can have an ensemble of the open and closed conformations before the binding of substrate ATP. The conformational change of the central domain is important for the catalytic activity. The conformational change does not result from crystal packing. The central domain is connected to the N-terminal and C-terminal domains through two parallel loops; Acinetobacter baumannii [Huynh 2015]
- transcription factor DdlR, encoded by gene BBR47_28450, is an activator of the ddlR-ddl operon, overview. Purified Ddl belongs to the MocR/GabR family, and is a pyridoxal 5'-phosphate binding transcriptional regulator that has dipeptide binding ability for D-alanyl-D-alanine, the enzymatic product of Ddl, and glycylglycine. DdlR is capable of forming a dipeptide-pyridoxal 5'-phosphate external aldimine, but it lacks aminotransferase activity. DdlR-mediated transcriptional regulation of ddlR and ddl may occur in multiple bacterial systems such as Actinobacteria and Bacillus species; Brevibacillus brevis [Takenaka 2015]
- evolution (conserved DDL structures consist of three domains: the N-terminal, central and C-terminal domains); Yersinia pestis [Tran 2016]
- evolution (phylogenetic tree based on the amino acid sequences of D-alanyl-D-alanine ligases (Ddls) in the proteomes of Escherichia coli and ddlR-positive bacteria, overview. DdlR-mediated transcriptional regulation of ddlR and ddl may occur in multiple bacterial systems such as Actinobacteria and Bacillus species); Brevibacillus brevis [Takenaka 2015]
- malfunction (inhibition of Ddl prevents bacterial growth); Escherichia coli [Skedelj 2012]
- metabolism (two different metabolic pathways, of DdlA and LysA, respectively, leading to peptidoglycan biosynthesis, overview); Mycobacterium tuberculosis [Yang 2018]
- physiological function (D-alanine-D-alanine ligase (DdlA) supplies D-alanyl-D-alanine as a substrate for peptidoglycan crosslinking by catalyzing the dimerization of two D-alanines, the enzyme is involved in the pentapeptide biosynthesis of peptidoglycan); Mycobacterium tuberculosis [Yang 2018]
- physiological function (D-alanine:D-alanine ligase is an intracellular bacterial enzyme essential for cell wall biosynthesis); Escherichia coli [Vehar 2011]
- physiological function (D-alanyl-D-alanine ligase (DDL) catalyzes the formation of the dipeptide D-alanyl-D-alanine (D-Ala-D-Ala) in an ATP-dependent manner. D-alanyl-D-alanine is added to the peptide chain of peptidoglycan and is responsible for the stability of the bacterial cell wall); Yersinia pestis [Tran 2016]
- physiological function (TN5 insertion mutant shows exopolysaccharides overproduction, decreased tolerance to saline conditions, altered cell morphology, and increased sensitivity to detergents); Azospirillum brasilense [Jofre 2009]
- physiological function (the D-alanine-D-alanine ligase (DDL) catalyzes the ATP-dependent synthesis of D-alanyl-D-alanine. D-Ala-D-ala is a key component of the bacterial cell wall and it maintains cell wall stability through cross-linking the peptide chain of peptidoglycan); Acinetobacter baumannii [Huynh 2015]
- physiological function (the enzyme catalyzes the formation of the terminal D-Ala-D-Ala dipeptide of the peptidoglycan precursor UDP-MurNAc pentapeptide); Escherichia coli [Skedelj 2012]

References:
[Daub 1988] Daub, E.; Zawadzke, L.E.; Botstein, D.; Walsh, C.T. Isolation, cloning, and sequencing of the Salmonella typhimurium ddlA gene with purification and characterization of its product, D-alanine:D-alanine ligase (ADP forming) (1988), Biochemistry, 27, 3701-3708.
[Shi 1995] Shi, Y.; Walsh, C.T. Active site mapping of Escherichia coli D-Ala-D-Ala ligase by structure-based mutagenesis (1995), Biochemistry, 34, 2768-2776.
[Bugg 1991] Bugg, T.D.H.; Dutka-Malen, S.; Athur, M.; Courvalin, P.; Walsh, C.T. Identification of vancomycin resistance protein VanA as a D-alanine:D-alanine ligase of altered substrate specificity (1991), Biochemistry, 30, 2017-2021.
[Zawadzke 1991] Zawadzke, L.E.; Bugg, T.D.H.; Walsh, C.T. Existence of two D-alanine:D-alanine ligases in Escherichia coli: cloning and sequencing of the ddlA gene and purification and characterization of the DdlA and DdlB enzymes (1991), Biochemistry, 30, 1673-1682.
[Ellsworth 1996] Ellsworth, B.A.; Tom, N.J.; Bartlett, P.A. Synthesis and evaluation of inhibitors of bacterial D-alanine:D-alanine ligases (1996), Chem. Biol., 3, 37-44.
[Al-Bar 1992] Al-Bar, O.A.M.; O¦Connor, C.D.; Giles, I.G.; Akhtar, M. D-Alanine:D-alanine ligase of Escherichia coli. Expression, purification and inhibitory studies on the cloned enzyme (1992), Biochem. J., 282, 747-752.
[Meziane-Cherif 1994] Meziane-Cherif, D.; Badet-Denisot, M.A.; Evers, S.; Courvalin, P.; Badet, B. Purification and characterization of the VanB ligase associated with type B vancomycin resistance in Enterococcus faecalis V583 (1994), FEBS Lett., 354, 140-142.
[Healy 1998] Healy, V.L.; Park, I.S.; Walsh, C.T. Active-site mutants of the VanC2 D-alanyl-D-serine ligase, characteristic of one vancomycin-resistant bacterial phenotype, revert towards wild-type D-alanyl-D-alanine ligases (1998), Chem. Biol., 5, 197-207.
[Noda 2004] Noda, M.; Kawahara, Y.; Ichikawa, A.; Matoba, Y.; Matsuo, H.; Lee, D.G.; Kumagai, T.; Sugiyama, M. Self-protection mechanism in D-cycloserine-producing Streptomyces lavendulae. Gene cloning, characterization, and kinetics of its alanine racemase and D-alanyl-D-alanine ligase, which are target enzymes of D-cycloserine (2004), J. Biol. Chem., 279, 46143-46152.
[McCoy 2005] McCoy, A.J.; Maurelli, A.T. Characterization of Chlamydia MurC-Ddl, a fusion protein exhibiting D-alanyl-D-alanine ligase activity involved in peptidoglycan synthesis and D-cycloserine sensitivity (2005), Mol. Microbiol., 57, 41-52.
[Kovac 2007] Kovac, A.; Majce, V.; Lenarsic, R.; Bombek, S.; Bostock, J.M.; Chopra, I.; Polanc, S.; Gobec, S. Diazenedicarboxamides as inhibitors of D-alanine-D-alanine ligase (Ddl) (2007), Bioorg. Med. Chem. Lett., 17, 2047-2054.
[Sato 2006] Sato, M.; Kirimura, K.; Kino, K. Substrate specificity of thermostable D-alanine-D-alanine ligase from Thermotoga maritima ATCC 43589 (2006), Biosci. Biotechnol. Biochem., 70, 2790-2792.
[Liu 2006] Liu, S.; Chang, J.S.; Herberg, J.T.; Horng, M.M.; Tomich, P.K.; Lin, A.H.; Marotti, K.R. Allosteric inhibition of Staphylococcus aureus D-alanine:D-alanine ligase revealed by crystallographic studies (2006), Proc. Natl. Acad. Sci. USA, 103, 15178-15183.
[Triola 2008] Triola, G.; Wetzel, S.; Ellinger, B.; Koch, M.; Huebel, K.; Rauh, D.; Waldmann, H. ATP competitive inhibitors of D-alanine-D-alanine ligase based on protein kinase inhibitor scaffolds (2008), Bioorg. Med. Chem., 17, 1079-1087.
[Wu 2008a] Wu, D.; Kong, Y.; Han, C.; Chen, J.; Hu, L.; Jiang, H.; Shen, X. D-Alanine:D-alanine ligase as a new target for the flavonoids quercetin and apigenin (2008), Int. J. Antimicrob. Agents, 32, 421-426.
[Wu 2008b] Wu, D.; Zhang, L.; Kong, Y.; Du, J.; Chen, S.; Chen, J.; Ding, J.; Jiang, H.; Shen, X. Enzymatic characterization and crystal structure analysis of the D-alanine-D-alanine ligase from Helicobacter pylori (2008), Proteins, 72, 1148-1160.
[Batson 2010] Batson, S.; Rea, D.; Fueloep, V.; Roper, D.I. Crystallization and preliminary X-ray analysis of a D-alanyl-D-alanine ligase (EcDdlB) from Escherichia coli (2010), Acta Crystallogr. Sect. F, 66, 405-408.
[Jofre 2009] Jofre, E.; Fischer, S.; Principe, A.; Castro, M.; Ferrari, W.; Lagares, A.; Mori, G. Mutation in a D-alanine-D-alanine ligase of Azospirillum brasilense Cd results in an overproduction of exopolysaccharides and a decreased tolerance to saline stress (2009), FEMS Microbiol. Lett., 290, 236-246.
[Park 1996] Park, I.-S.; Lin, C.-H.; Walsh, C.T. Gain of D-alanyl-D-lactate or D-lactyl-D-alanine synthetase activities in three active-site mutants of the Escherichia coli D-alanyl-D-alanine ligase B (1996), Biochemistry, 35, 10464-10471.
[Bruning 2011] Bruning, J.B.; Murillo, A.C.; Chacon, O.; Barletta, R.G.; Sacchettini, J.C. Structure of the Mycobacterium tuberculosis D-alanine:D-alanine ligase, a target of the antituberculosis drug D-cycloserine (2011), Antimicrob. Agents Chemother., 55, 291-301.
[Nakagawa 2011] Nakagawa, T.; Satake, R.; Sato, M.; Kino, K. Structure-based modification of D-alanine-D-alanine ligase from Thermotoga maritima ATCC 43589 for depsipeptide synthesis (2011), Biosci. Biotechnol. Biochem., 75, 700-704.
[Doan 2014] Doan, T.T.; Kim, J.K.; Ngo, H.P.; Tran, H.T.; Cha, S.S.; Min Chung, K.; Huynh, K.H.; Ahn, Y.J.; Kang, L.W. Crystal structures of D-alanine-D-alanine ligase from Xanthomonas oryzae pv. oryzae alone and in complex with nucleotides (2014), Arch. Biochem. Biophys., 545C, 92-99.
[Vehar 2011] Vehar, B.; Hrast, M.; Kovac, A.; Konc, J.; Mariner, K.; Chopra, I.; O'Neill, A.; Janezic, D.; Gobec, S. Ellipticines and 9-acridinylamines as inhibitors of D-alanine:D-alanine ligase (2011), Bioorg. Med. Chem., 19, 5137-5146.
[Neuhaus 2011] Neuhaus, F.C. Role of the omega loop in specificity determination in subsite 2 of the D-alanine:D-alanine (D-lactate) ligase from Leuconostoc mesenteroides: a molecular docking study (2011), J. Mol. Graph. Model., 30, 31-37.
[Halouska 2014] Halouska, S.; Fenton, R.; Zinniel, D.; Marshall, D.; Barletta, R.; Powers, R. Metabolomics analysis identifies D-alanine-D-alanine ligase as the primary lethal target of D-cycloserine in mycobacteria (2014), J. Proteome Res., 13, 1065-1076.
[Skedelj 2012] Skedelj, V.; Arsovska, E.; Tomasic, T.; Kroflic, A.; Hodnik, V.; Hrast, M.; Bester-Rogac, M.; Anderluh, G.; Gobec, S.; Bostock, J.; Chopra, I.; O'Neill, A.J.; Randall, C.; Zega, A. 6-Arylpyrido[2,3-d]pyrimidines as novel ATP-competitive inhibitors of bacterial D-alanine:D-alanine ligase (2012), PLoS ONE, 7, e39922.
[Tran 2016] Tran, H.T.; Hong, M.K.; Ngo, H.P.; Huynh, K.H.; Ahn, Y.J.; Wang, Z.; Kang, L.W. Structure of D-alanine-D-alanine ligase from Yersinia pestis nucleotide phosphate recognition by the serine loop (2016), Acta Crystallogr. Sect. D, 72, 12-21 .
[Takenaka 2015] Takenaka, T.; Ito, T.; Miyahara, I.; Hemmi, H.; Yoshimura, T. A new member of MocR/GabR-type PLP-binding regulator of D-alanyl-D-alanine ligase in Brevibacillus brevis (2015), FEBS J., 282, 4201-4217 .
[Miki 2017] Miki, Y.; Okazaki, S.; Asano, Y. Engineering an ATP-dependent D-Ala D-Ala ligase for synthesizing amino acid amides from amino acids (2017), J. Ind. Microbiol. Biotechnol., 44, 667-675 .
[Huynh 2015] Huynh, K.H.; Hong, M.K.; Lee, C.; Tran, H.T.; Lee, S.H.; Ahn, Y.J.; Cha, S.S.; Kang, L.W. The crystal structure of the D-alanine-D-alanine ligase from Acinetobacter baumannii suggests a flexible conformational change in the central domain before nucleotide binding (2015), J. Microbiol., 53, 776-782 .
[Azam 2014] Azam, S.; Abbasi, S.; Akhtar, A.; Mirza, M. Comparative modeling and molecular docking studies of D-alanine D-alanine ligase a target of antibacterial drugs (2014), Med. Chem. Res., 23, 4108-4137 .
[Yang 2018] Yang, S.; Xu, Y.; Wang, Y.; Ren, F.; Li, S.; Ding, W.; Ma, Y.; Zhang, W. The biological properties and potential interacting proteins of D-alanyl-D-alanine ligase a from Mycobacterium tuberculosis (2018), Molecules, 23, 324-338 .
[Batson 2017] Batson, S.; de Chiara, C.; Majce, V.; Lloyd, A.J.; Gobec, S.; Rea, D.; Fueloep, V.; Thoroughgood, C.W.; Simmons, K.J.; Dowson, C.G.; Fishwick, C.W.G.; de Carvalho, L.P.S.; Roper, D.I. Inhibition of D-Ala D-Ala ligase through a phosphorylated form of the antibiotic D-cycloserine (2017), Nat. Commun., 8, 1939 .